Organism: Homo sapiens

Complexes listed under this subunit:
1. HT_DM_Cluster383: TICAM2 x2, RBSN, [this subunit], TMED3 [Compleat; PMID 22036573]

Subunit: TMED7